Organism: Homo sapiens

Receptors in cell-cell communication lists:
DSG1 (Desmoglein-1): listed by CellChatDB v2, CellTalkDB, Cellinker (via LIANA), ConnectomeDB2025, ICELLNET v2, LRdb, NicheNet v2, connectomeDB2020; DESMOSOME signalling; cell-cell contact; Cell adhesion; plasma membrane ligand; PMID 27298358
DSG2 (Desmoglein-2): listed by CellChatDB v2, CellTalkDB, ConnectomeDB2025, ICELLNET v2, LRdb, NicheNet v2, connectomeDB2020; DESMOSOME signalling; cell-cell contact; Cell adhesion; plasma membrane ligand; PMID 27298358
DSG3 (Desmoglein-3): listed by CellChatDB v2, CellTalkDB, ConnectomeDB2025, ICELLNET v2, LIANA consensus, NicheNet v2, connectomeDB2020; DESMOSOME signalling; cell-cell contact; Cell adhesion; plasma membrane ligand; PMID 27298358
DSG4 (Desmoglein-4): listed by CellChatDB v2, ConnectomeDB2025, ICELLNET v2, LIANA consensus, NicheNet v2, connectomeDB2020; DESMOSOME signalling; cell-cell contact; Cell adhesion; plasma membrane ligand; PMID 27298358
CRTAM (Cytotoxic and regulatory T-cell molecule): listed by Cellinker (via LIANA)
[this ligand] (Desmocollin-3): listed by ConnectomeDB2025; PMID 21098030
RYK (Inactive tyrosine-protein kinase RYK): listed by NicheNet v1; predicted

Ligand: DSC3
Protein name: Desmocollin-3